Possible Homo sapiens genes, matched automatically to the figure's text: NOS3, NOS1, NOS2, GFAP

Caption: Hypothesized mechanisms through which sigma (σ) receptors elicit neuroprotective and/or neurorestorative effects. Injury and/or inflammation in the CNS may stimulate an excessive and sustained glutamate release, which leads to abnormal increases in intracellular calcium levels and the generation of ROS/RNS. Subsequently, a disruption of the Bcl-2 family of proteins and activation of mitochondrial death cascade pathways and ER stress can contribute to cell damage and/or death. Moreover, the activation of microglia and astrocytes in response to injury and/or inflammation can amplify neuronal processes that contribute to neurotoxicity. σ Receptors can intervene at a number of points in this process, including attenuating glutamate release and NMDA receptor activity, mitochondria death pathway and ER stress activation, ROS/RNS production and reactive gliosis while promoting the expression of anti-apoptotic factors (e.g., bcl-2) and calcium homeostasis. ER; endoplasmic reticulum; ROS, reactive oxygen species; RNS, reactive nitrogen species; NOS, nitric oxygen synthase; NMDA, N-methyl-D-aspartate; GFAP, glial fibrillary acidic protein.
Paper: Sigma receptors as potential therapeutic targets for neuroprotection. Linda Nguyen, et al. Eur J Pharmacol. ;743:42-47. PMC4454619, F1
Pathway figure: Hypothesized mechanisms through which sigma (σ) receptors elicit neuroprotective and/or neurorestorative effects
